Organism: Rickettsia typhi (strain ATCC VR-144 / Wilmington)

Member: Flavin-dependent thymidylate synthase, gene thyX (RT0292), UniProt Q68X70, EC 2.1.1.148
  dUMP + (6R)-5,10-methylene-5,6,7,8-tetrahydrofolate + NADPH + H(+) = dTMP + (6S)-5,6,7,8-tetrahydrofolate + NADP(+) [RHEA:29043]
  Cofactors: FAD
  Evidence for the pathway: by sequence model

Pathway: dTTP biosynthesis (pyrimidine metabolism) in Rickettsia typhi (strain ATCC VR-144 / Wilmington).
